# (Gal)1 (GlcNAc)1 (Neu5Ac)1 (S)1
KEGG glycan G05972

## Properties
Mass: 754.7
Composition: (Gal)1 (GlcNAc)1 (Neu5Ac)1 (S)1

## Cross-references
CCSD
GlyTouCan: G74293NX
JCGGDB: JCGG-STR012071
